Organism: Homo sapiens
Assembly: Heterododecamer

Components:
1. EFCAB9 (EF-hand calcium-binding domain-containing protein 9, UniProt A8MZ26), 1 copy
2. CATSPERH (Cation channel sperm-associated auxiliary subunit eta, UniProt E9PQX1), 1 copy
3. CATSPERQ (Cation channel sperm-associated auxiliary subunit theta, UniProt Q2WGJ8), 1 copy
4. CATSPERE (Cation channel sperm-associated auxiliary subunit epsilon, UniProt Q5SY80), 1 copy
5. CATSPERG (Cation channel sperm-associated auxiliary subunit gamma, UniProt Q6ZRH7), 1 copy
6. CATSPER4 (Cation channel sperm-associated protein 4, UniProt Q7RTX7), 1 copy
7. CATSPERD (Cation channel sperm-associated auxiliary subunit delta, UniProt Q86XM0), 1 copy
8. CATSPER3 (Cation channel sperm-associated protein 3, UniProt Q86XQ3), 1 copy
9. CATSPER1 (Cation channel sperm-associated protein 1, UniProt Q8NEC5), 1 copy
10. CATSPER2 (Cation channel sperm-associated protein 2, UniProt Q96P56), 1 copy
11. CATSPERB (Cation channel sperm-associated auxiliary subunit beta, UniProt Q9H7T0), 1 copy
12. CATSPERZ (Cation channel sperm-associated auxiliary subunit zeta, UniProt Q9NTU4), 1 copy

Disease: Mutations in CatSper1 are implicated in non-syndromic male infertility due to sperm motility disorder [EFO:0700067], a rare, genetic, non-syndromic male infertility disorder characterized by infertility due to sperm with defects in their cilia/flagella structure, leading to absent motility or reduced forward motility in fresh ejaculate. Reduced semen volume, oligospermia and an increased number of abnormally structured spermatozoa is often present.
Comment: It is unclear whether SLCO6A1 (Q86UG4) performs the same role in humans as Slco6c1 (Q8C0X7), the auxiliary component which interacts with CatSper epsilon of the murine this complex (see Uniprot: Q5SY80).
Evidence: biological system reconstruction evidence based on inference from background scientific knowledge used in manual assertion (ECO:0005547)
References: PMID 38165034, PMID 19516020, PMID 30239785, PMID 34225353

Complex: CatSpermasome complex
Complex Portal accession: CPX-9165
Also called: CatSper complex; Cation channel sperm-associated complex; Cation channel of sperm complex

Sperm-specific cation channel, CatSper mediated Ca2+ signalling initiates the tyrosine phosphorylation cascade thereby controlling sperm motility. Also plays a central role in sperm chemotaxis, and mediates the Ca2+ influx induced by the steroid sex hormone progesterone in human sperm. Defective CatSper function affects migration, possibly preventing sperm reaching the site of fertilization, thereby displaying an infertility phenotype in mice and humans. Deletions of CatSper2 and CatSper epsilon variants c.2394_2399del are associated with CatSper-related male infertility.

Properties: Complex contains the largest number of subunits of any known ion channel with CatSper1-4 conforming to the canonical domain-swapped voltage-gated ion channel fold in a counterclockwise direction, while the auxiliary subunits CatSper-beta, gamma, delta and epsilon exist in a pavilion-like structure that stabilizes the entire complex through interactions with CatSper4, 1, 3 and 2 respectively.

Gene Ontology: transmembrane transporter activity (GO:0022857); CatSper complex (GO:0036128); spermatogenesis (GO:0007283); flagellated sperm motility (GO:0030317); sperm capacitation (GO:0048240); sperm principal piece (GO:0097228)